Reaction catalysed:
- Preferential cleavage: Arg-|-Xaa, Lys-|-Xaa, but with more restricted specificity than trypsin

Swiss-Prot proteins (11 in 7 organisms):
- Canis lupus familiaris (Dog) (Canis familiaris): P15944
- Homo sapiens (Human): TPSAB1 (Q15661), TPSB2 (P20231), TPSD1 (Q9BZJ3)
- Meriones unguiculatus (Mongolian jird) (Gerbillus unguiculatus): P50342
- Mus musculus (Mouse): Tpsab1 (Q02844), Tpsb2 (P21845)
- Ovis aries (Sheep): Q9XSM2
- Rattus norvegicus (Rat): Tpsab1 (P27435), Tpsb2 (P50343)
- Sus scrofa (Pig): MCT7 (Q9N2D1)

This is EC 3.4.21.59, tryptase.
Other names: lung tryptase; mast cell protease II; mast cell tryptase; pituitary tryptase; skin tryptase
Class: Hydrolases (EC 3.-.-.-) > Acting on peptide bonds (peptidases) (EC 3.4.-.-) > Serine endopeptidases (EC 3.4.21.-)
Comments:
- Occurs as a tetrameric molecule with high affinity for heparin, in mast cell granules.
- Not inhibited by alpha-1-proteinase inhibitor of alpha-2-macroglobulin.
- Belongs to peptidase family S1.
